Characterised fungal biosynthetic genes: arthripenoids (FunBGCs)

Organism: Arthrinium sp. NF2194

Genes, in cluster order
- atnJ (AYO60883.1): FAD-dependent monooxygenase AtnJ